Organism: Plasmodium falciparum 3D7
Source: Malaria Parasite Metabolic Pathways (MPMP)

Roles in the map and the genes that fill them:
- Tlg1: PF3D7_1452500 (syntaxin-6, putative)
- Tlg2: PF3D7_1243000 (syntaxin-16, putative)
- VPS45: PF3D7_0216400 (vacuolar protein sorting-associated protein 45, putative)
- VPS51: PF3D7_0103100 (vacuolar protein sorting-associated protein 51, putative)
- VPS52: PF3D7_1323800 (vacuolar protein sorting-associated protein 52, putative)
- VPS53: PF3D7_0727000 (vacuolar protein sorting-associated protein 53, putative)
- v-SNARE: PF3D7_0314100 (vesicle transport v-SNARE protein, putative); PF3D7_0320100 (protein transport protein SEC22); PF3D7_0910600 (SNARE protein); PF3D7_1303200 (SNARE protein, putative); PF3D7_1324700 (SNARE protein, putative); PF3D7_1448600 (SNARE protein, putative)
- Ypt6 (EC 3.6.5.2): PF3D7_1144900 (ras-related protein Rab-6)

The pathway described above is: GARP (Golgi-associated retrograde protein) complex

Category: Physiology > Intracellular traffic
